Regulon: TyrR regulon
Organism: Shewanella sp MR-4
Source: RegPrecise 3
Regulator type: Transcription factor
Regulation mode: activator
Size: 37 genes in 18 operons
Method: comparative genomics reconstruction; positions are relative to the first gene's start codon
Biological process: Amino acid utilization
Effector: Tyrosine; Phenylalanine
Regulator family: TyrR
Regulator locus tag: Shewmr4_2605
Regulog: TyrR - Shewanellaceae

Regulated operons:
- tdo-kyn. Site: GTGTAAATAAAAAGTGGCAT at -179 (score 4.5). Genes: tdo (Shewmr4_0294): tryptophan 2,3-dioxygenase; kyn (Shewmr4_0295): kynureninase (tryptophan degradation).
- brnQ. Site: GTGTAAACATAGATTTGCAC at -106 (score 5.1). Genes: brnQ (Shewmr4_0794): Branched-chain amino acid transport system carrier protein.
- emrD. Sites: GTGGCAATTAATTTTACCAG at -218 (score 4); GTGTAAGCTAAATTTTACAG at -152 (score 4.6). Genes: emrD (Shewmr4_1936): multidrug resistance protein D.
- aroA. Sites: CTGGCAAAAAAGCCTGCCAA at -300 (score 3.9); TTGTAATCTTAACTTGACGC at -102 (score 4.5). Genes: aroA (Shewmr4_1922): 5-Enolpyruvylshikimate-3-phosphate synthase (EC 2.5.1.19).
- hmgC-hmgB. Sites: ATGTAACAGTATCGTTCCAC at -319 (score 3.8); ACGTAATGATTAGTTTACAA at -235 (score 4.4). Genes: hmgC (Shewmr4_2604): Fumarylacetoacetase (EC 3.7.1.2); hmgB (Shewmr4_2603): Maleylacetoacetate isomerase (EC 5.2.1.2).
- aprE2. Site: TTGTCATTCTTTGTTTACAG at -189 (score 4.6). Genes: aprE2 (Shewmr4_2570): Cold-active alkaline serine protease (EC 3.4.21.62).
- putA. Site: TTGTCAATTGAGCGTTACAT at -198 (score 4.6). Genes: putA (Shewmr4_3122): Proline dehydrogenase (EC 1.5.99.8) (Proline oxidase) / Delta-1-pyrroline-5-carboxylate dehydrogenase (EC 1.5.1.12).
- liuR-liuA-liuB-liuC-liuD-liuE-liuF-liuG. Site: GTGGCAACAAGAATTGACAA at -105 (score 4.6). Genes: liuR (Shewmr4_2321): Predicted transcriptional regulator LiuR of leucine degradation pathway, MerR family; liuA (Shewmr4_2322): Isovaleryl-CoA dehydrogenase (EC 1.3.99.10); liuB (Shewmr4_2323): Methylcrotonyl-CoA carboxylase carboxyl transferase subunit (EC 6.4.1.4); liuC (Shewmr4_2324): Methylglutaconyl-CoA hydratase (EC 4.2.1.18); liuD (Shewmr4_2325): Methylcrotonyl-CoA carboxylase biotin-containing subunit (EC 6.4.1.4); liuE (Shewmr4_2326): Hydroxymethylglutaryl-CoA lyase (EC 4.1.3.4); liuF (Shewmr4_2327): Succinyl-CoA:3-ketoacid-coenzyme A transferase subunit A (EC 2.8.3.5); liuG (Shewmr4_2328): Succinyl-CoA:3-ketoacid-coenzyme A transferase subunit B (EC 2.8.3.5).
- tyrR. Site: CTGTAAACTAGACTTGCCAC at -205 (score 4.7). Genes: tyrR (Shewmr4_2605): Transcriptional regulator of aromatic amino acid biosynthesis.
- ldh. Site: GTGGAAAGCTAGATTGCCAC at -154 (score 5.2). Genes: ldh (Shewmr4_1598): Leucine dehydrogenase (EC 1.4.1.9).
- mdeA. Site: ATGTAACAACTTAGTTACAG at -208 (score 3.9). Genes: mdeA (Shewmr4_2477): Methionine gamma-lyase (EC 4.4.1.11).
- aprE. Site: TTTGAAATTAATCATTCCAA at -357 (score 3.9). Genes: aprE (Shewmr4_1390): Alkaline serine protease.
- pep3. Site: ATGGTAATTTTTAGTTACAA at -173 (score 4.2). Genes: pep3 (Shewmr4_3179): peptidase, M13 family.
- phhA-phhB. Site: TTGTAATATTTACTTTACGT at -122 (score 4.4). Genes: phhA (Shewmr4_2607): Phenylalanine-4-hydroxylase (EC 1.14.16.1); phhB (Shewmr4_2606): Pterin-4-alpha-carbinolamine dehydratase (EC 4.2.1.96).
- ivdA-ivdB-ivdC-ivdD-ivdE-ivdF-ivdG. Site: CTGTAAATCCTGACTGACAA at -159 (score 4.4). Genes: ivdA (Shewmr4_2597): 3-ketoacyl-CoA thiolase [isoleucine degradation] (EC 2.3.1.16); ivdB (Shewmr4_2596): Methylmalonate-semialdehyde dehydrogenase (EC 1.2.1.27); ivdC (Shewmr4_2595): Branched-chain acyl-CoA dehydrogenase (EC 1.3.99.12); ivdD (Shewmr4_2594): Enoyl-CoA hydratase [valine degradation] (EC 4.2.1.17) / Enoyl-CoA hydratase [isoleucine degradation] (EC 4.2.1.17); ivdE (Shewmr4_2593): 3-hydroxyisobutyryl-CoA hydrolase (EC 3.1.2.4); ivdF (Shewmr4_2592): 3-hydroxyisobutyrate dehydrogenase (EC 1.1.1.31); ivdG (Shewmr4_2591): 3-hydroxyacyl-CoA dehydrogenase [isoleucine degradation] (EC 1.1.1.35).
- aceB-aceA. Site: CTGTATAGTTAAATTTTCAA at -372 (score 4.3). Genes: aceB (Shewmr4_2767): Malate synthase (EC 2.3.3.9); aceA (Shewmr4_2766): Isocitrate lyase (EC 4.1.3.1).
- bkdA1-bkdA2-bkdB. Site: TTGTAAAGCATTATATACAT at -160 (score 4.8). Genes: bkdA1 (Shewmr4_2028): Branched-chain alpha-keto acid dehydrogenase, E1 component, alpha subunit (EC 1.2.4.4); bkdA2 (Shewmr4_2027): Branched-chain alpha-keto acid dehydrogenase, E1 component, beta subunit (EC 1.2.4.4); bkdB (Shewmr4_2026): Dihydrolipoamide acyltransferase component of branched-chain alpha-keto acid dehydrogenase complex (EC 2.3.1.168).
- tyrB. Site: TTGGCAGGCTTTTTTGCCAG at -155 (score 3.9). Genes: tyrB (Shewmr4_1921): Tyrosine aminotransferase (EC 2.6.1.42).
